yersiniabactin biosynthesis

Source: MetaCyc pathway diagram

Identifier: PWY-6407

Processes:
1. ATP + H+ + salicylate => diphosphate + (salicyl)adenylate
   catalysed by: YbtE; SdgA
2. 3 SAM + 3 H+ + malonyl-CoA + 6 NADPH + 3 cys + (salicyl)adenylate => coenzyme A + AMP + 3 SAH + 6 NADP+ + yersiniabactin + 8 H2O
   catalysed by: yersiniabactin synthase (YbtE, YbtU, YPO1910, YPO1911)
